Left side:
- an N(4)-{beta-D-GlcNAc-(1->2)-alpha-D-Man-(1->3)-[alpha-Neu5Ac-(2->3)-beta-D-Gal-(1->4)-beta-D-GlcNAc-(1->2)-alpha-D-Man-(1->6)]-beta-D-Man-(1->4)-beta-D-GlcNAc-(1->4)-[alpha-L-Fuc-(1->6)]-beta-D-GlcNAc}-L-asparaginyl-[protein]: GENERIC:20556; reactive part an N(4)-{beta-D-GlcNAc-(1->2)-alpha-D-Man-(1->3)-[alpha-Neu5Ac-(2->3)-beta-D-Gal-(1->4)-beta-D-GlcNAc-(1->2)-alpha-D-Man-(1->6)]-beta-D-Man-(1->4)-beta-D-GlcNAc-(1->4)-[alpha-L-Fuc-(1->6)]-beta-D-GlcNAc}-L-Asn residue (CHEBI:234311)
- UDP-alpha-D-galactose [UDP-α-D-galactose(2−)]: CHEBI:66914; formula C15H22N2O17P2, charge -2; SMILES O=c1ccn([C@@H]2O[C@H](COP(=O)([O-])OP(=O)([O-])O[C@H]3O[C@H](CO)[C@H](O)[C@H](O)[C@H]3O)[C@@H](O)[C@H]2O)c(=O)[nH]1
Right side:
- an N(4)-{beta-D-Gal-(1->4)-beta-D-GlcNAc-(1->2)-alpha-D-Man-(1->3)-[alpha-Neu5Ac-(2->3)-beta-D-Gal-(1->4)-beta-D-GlcNAc-(1->2)-alpha-D-Man-(1->6)]-beta-D-Man-(1->4)-beta-D-GlcNAc-(1->4)-[alpha-L-Fuc-(1->6)]-beta-D-GlcNAc}-L-asparaginyl-[protein]: GENERIC:20550; reactive part an N(4)-{beta-D-Gal-(1->4)-beta-D-GlcNAc-(1->2)-alpha-D-Man-(1->3)-[alpha-Neu5Ac-(2->3)-beta-D-Gal-(1->4)-beta-D-GlcNAc-(1->2)-alpha-D-Man-(1->6)]-beta-D-Man-(1->4)-beta-D-GlcNAc-(1->4)-[alpha-L-Fuc-(1->6)]-beta-D-GlcNAc}-L-Asn residue (CHEBI:234310)
- UDP [UDP(3−)]: CHEBI:58223; formula C9H11N2O12P2, charge -3; SMILES O=c1ccn([C@@H]2O[C@H](COP(=O)([O-])OP(=O)([O-])[O-])[C@@H](O)[C@H]2O)c(=O)[nH]1
- H(+) [hydron]: CHEBI:15378; formula H, charge 1; SMILES [H+]
Reaction SMILES (left to right): *N[C@@H](CC(=O)N[C@@H]1O[C@H](CO[C@]2([H])O[C@@H](C)[C@@H](O)[C@@H](O)[C@@H]2O)[C@@H](O[C@@H]2O[C@H](CO)[C@@H](O[C@@H]3O[C@H](CO[C@H]4O[C@H](CO)[C@@H](O)[C@H](O)[C@@H]4O[C@@H]4O[C@H](CO)[C@@H](O[C@@H]5O[C@H](CO)[C@H](O)[C@H](O[C@]6(C(=O)[O-])C[C@H](O)[C@@H](NC(C)=O)[C@]([H])([C@H](O)[C@H](O)CO)O6)[C@H]5O)[C@H](O)[C@H]4NC(C)=O)[C@@H](O)[C@H](O[C@H]4O[C@H](CO)[C@@H](O)[C@H](O)[C@@H]4O[C@@H]4O[C@H](CO)[C@@H](O)[C@H](O)[C@H]4NC(C)=O)[C@@H]3O)[C@H](O)[C@H]2NC(C)=O)[C@H](O)[C@H]1NC(C)=O)C(*)=O.O=C1C=CN([C@@H]2O[C@H](COP(=O)([O-])OP(=O)([O-])O[C@H]3O[C@H](CO)[C@H](O)[C@H](O)[C@H]3O)[C@@H](O)[C@H]2O)C(=O)N1>>*N[C@@H](CC(=O)N[C@@H]1O[C@H](CO[C@]2([H])O[C@@H](C)[C@@H](O)[C@@H](O)[C@@H]2O)[C@@H](O[C@@H]2O[C@H](CO)[C@@H](O[C@@H]3O[C@H](CO[C@H]4O[C@H](CO)[C@@H](O)[C@H](O)[C@@H]4O[C@@H]4O[C@H](CO)[C@@H](O[C@@H]5O[C@H](CO)[C@H](O)[C@H](O[C@]6(C(=O)[O-])C[C@H](O)[C@@H](NC(C)=O)[C@]([H])([C@H](O)[C@H](O)CO)O6)[C@H]5O)[C@H](O)[C@H]4NC(C)=O)[C@@H](O)[C@H](O[C@H]4O[C@H](CO)[C@@H](O)[C@H](O)[C@@H]4O[C@@H]4O[C@H](CO)[C@@H](O[C@@H]5O[C@H](CO)[C@H](O)[C@H](O)[C@H]5O)[C@H](O)[C@H]4NC(C)=O)[C@@H]3O)[C@H](O)[C@H]2NC(C)=O)[C@H](O)[C@H]1NC(C)=O)C(*)=O.O=C1C=CN([C@@H]2O[C@H](COP(=O)([O-])OP(=O)([O-])[O-])[C@@H](O)[C@H]2O)C(=O)N1.[H+]
Status: approved, chemically balanced.

Enzymes curated in Swiss-Prot (4 proteins, 4 organisms):
- Homo sapiens (Human): B4GALT1, Beta-1,4-galactosyltransferase 1 (P15291; physiological direction left-to-right; experimental; PMID:37632720)
- Bos taurus (Bovine): B4GALT1, Beta-1,4-galactosyltransferase 1 (P08037; physiological direction left-to-right; by similarity)
- Mus musculus (Mouse): B4galt1, Beta-1,4-galactosyltransferase 1 (P15535; physiological direction left-to-right; by similarity)
- Rattus norvegicus (Rat): B4galt1, Beta-1,4-galactosyltransferase 1 (P80225; physiological direction left-to-right; by similarity)

Literature: PMID:37632720

These participants make up RHEA:85291: an N(4)-{beta-D-GlcNAc-(1->2)-alpha-D-Man-(1->3)-[alpha-Neu5Ac-(2->3)-beta-D-Gal-(1->4)-beta-D-GlcNAc-(1->2)-alpha-D-Man-(1->6)]-beta-D-Man-(1->4)-beta-D-GlcNAc-(1->4)-[alpha-L-Fuc-(1->6)]-beta-D-GlcNAc}-L-asparaginyl-[protein] + UDP-alpha-D-galactose = an N(4)-{beta-D-Gal-(1->4)-beta-D-GlcNAc-(1->2)-alpha-D-Man-(1->3)-[alpha-Neu5Ac-(2->3)-beta-D-Gal-(1->4)-beta-D-GlcNAc-(1->2)-alpha-D-Man-(1->6)]-beta-D-Man-(1->4)-beta-D-GlcNAc-(1->4)-[alpha-L-Fuc-(1->6)]-beta-D-GlcNAc}-L-asparaginyl-[protein] + UDP + H(+)
